Reaction: Na+ + 2,3-Dimethylsuccinate <-> Na+ + 2,3-Dimethylsuccinate (SABIO-RK)

Homo sapiens: enzyme, SLC13A3 (Q8WWT9). Source: Structure, function, and genomic organization of human Na(+)-dependent high-affinity dicarboxylate transporter (PMID 10794676).
  - 2,3-Dimethylsuccinate + Na+ => 2,3-Dimethylsuccinate + Na+; tissue placenta; rate law Michaelis-Menten; recombinant; pH 7.5, 22 °C; concentration(Na+) 0.1 M, Km(2,3-Dimethylsuccinate) 0.000246 ± 3.8e-05 M, concentration(2,3-Dimethylsuccinate) 5e-06 to 0.0002 M
  - 2,3-Dimethylsuccinate + Na+ => Na+ + 2,3-Dimethylsuccinate; tissue placenta; rate law Michaelis-Menten; recombinant; pH 7.5, 22 °C; concentration(Na+) 0.1 M, concentration(2,3-Dimethylsuccinate) 5e-06 to 0.0002 M, Km(2,3-Dimethylsuccinate) 0.000112 ± 2.3e-05 M